Kinetic measurements of one enzymatic reaction
Homo sapiens: thymidine kinase (EC 2.7.1.21), TK2 (O00142). Source: Diverging Substrate Specificity of Pure Human Thymidine Kinases 1 and 2 Against Antiviral Dideoxynucleosides (PMID 2026611).
  - forward direction; tissue spleen; rate law Michaelis-Menten; pH 8, 22 °C; concentration(ATP) 0.0025 M, Vmax 1.15e-05 mol s^-1 g^-1, Km(2'-Deoxyuridine) 6e-06 M, concentration(2'-Deoxyuridine) 0 to 1e-05 M, Vmax/Km(2'-Deoxyuridine) 1.917 l g^-1 s^-1
  - forward direction; tissue spleen; inhibited by 5-Fluorodeoxyuridine; rate law Competitive inhibition; pH 8, 22 °C; Ki(5-Fluorodeoxyuridine) 2e-06 M, concentration(2'-Deoxyuridine) 0 to 1e-05 M, concentration(ATP) 0.0025 M
  - forward direction; tissue spleen; inhibited by 3'-Azido-2',3'-dideoxythymidine; rate law Competitive inhibition; pH 8, 22 °C; concentration(2'-Deoxyuridine) 0 to 1e-05 M, concentration(ATP) 0.0025 M, Ki(3'-Azido-2',3'-dideoxythymidine) 1e-06 M
  - forward direction; tissue spleen; inhibited by Thymidine; rate law Competitive inhibition; pH 8, 22 °C; Ki(Thymidine) 2e-07 M, concentration(ATP) 0.0025 M, concentration(2'-Deoxyuridine) 0 to 1e-05 M
  - forward direction; tissue spleen; inhibited by 2'-Deoxycytidine; rate law Competitive inhibition; pH 8, 22 °C; concentration(ATP) 0.0025 M, concentration(2'-Deoxyuridine) 0 to 1e-05 M, Ki(2'-Deoxycytidine) 6.7e-05 M
Homo sapiens: thymidine kinase (EC 2.7.1.21), TK1 (P04183). Source: Diverging Substrate Specificity of Pure Human Thymidine Kinases 1 and 2 Against Antiviral Dideoxynucleosides (PMID 2026611).
  - forward direction; tissue lymphocyte; rate law Michaelis-Menten; pH 8, 22 °C; concentration(ATP) 0.0025 M, Vmax/Km(2'-Deoxyuridine) 21.98 l g^-1 s^-1, concentration(2'-Deoxyuridine) 0 to 1e-05 M, Vmax 0.0001978 mol s^-1 g^-1, Km(2'-Deoxyuridine) 9e-06 M
  - forward direction; tissue lymphocyte; inhibited by 5-Fluorodeoxyuridine; rate law Competitive inhibition; pH 8, 22 °C; Ki(5-Fluorodeoxyuridine) 4e-06 M, concentration(2'-Deoxyuridine) 0 to 1e-05 M, concentration(ATP) 0.0025 M
  - forward direction; tissue lymphocyte; inhibited by 3'-Azido-2',3'-dideoxythymidine; rate law Competitive inhibition; pH 8, 22 °C; Ki(3'-Azido-2',3'-dideoxythymidine) 1.3e-06 M, concentration(ATP) 0.0025 M, concentration(2'-Deoxyuridine) 0 to 1e-05 M
  - forward direction; tissue lymphocyte; inhibited by Thymidine; rate law Competitive inhibition; pH 8, 22 °C; concentration(ATP) 0.0025 M, Ki(Thymidine) 4e-07 M, concentration(2'-Deoxyuridine) 0 to 1e-05 M

Reaction: ATP + 2'-Deoxyuridine <-> ADP + dUMP (SABIO-RK)